Tetrangomycin
KEGG compound C12396

Properties
* Formula: C19H14O5
* Exact mass: 322.0841
* Mol weight: 322.3115

Reactions
* Tetrangomycin <=> Tetrangulol + H2O (R06650)
* Tetrangomycin <=> Rabelomycin (R06656)

Pathways
* Biosynthesis of type II polyketide products (map01057)
* Biosynthesis of secondary metabolites (map01110)

Classification
* Lipids > PK  Polyketides > PK08 Angucyclines

Cross-references
* CAS: 7351-08-8
* PubChem: 582786
* ChEBI: 32211
* 3DMET: B05635
* NIKKAJI: J149.225J
